Curated chemical-gene interactions, Comparative Toxicogenomics Database
Organism: Homo sapiens

The compound results in increased expression of mRNA:
- CXCL8, HMOX1, IL1A, IL1B, IL24, IL6, TNF (PMID 37089166)

Interactions in context:
- cinnamaldehyde affects the reaction [the compound results in increased expression of CXCL8 mRNA] (PMID 37089166)
- NFE2L2 protein affects the reaction [[the compound co-treated with cinnamaldehyde] results in increased expression of CXCL8 mRNA] (PMID 37089166)
- NFE2L2 protein affects the reaction [the compound results in increased expression of CXCL8 mRNA] (PMID 37089166)
- [the compound co-treated with cinnamaldehyde] results in increased expression of HMOX1 mRNA (PMID 37089166)
- [the compound co-treated with cinnamaldehyde] results in increased expression of HMOX1 protein (PMID 37089166)
- [the compound co-treated with cinnamaldehyde] results in increased expression of IL1A mRNA (PMID 37089166)
- NFE2L2 protein affects the reaction [[the compound co-treated with cinnamaldehyde] results in increased expression of IL1A mRNA] (PMID 37089166)
- NFE2L2 protein affects the reaction [the compound results in increased expression of IL1A mRNA] (PMID 37089166)
- [the compound co-treated with cinnamaldehyde] results in increased expression of IL1B mRNA (PMID 37089166)
- NFE2L2 protein affects the reaction [[the compound co-treated with cinnamaldehyde] results in increased expression of IL1B mRNA] (PMID 37089166)
- NFE2L2 protein affects the reaction [the compound results in increased expression of IL1B mRNA] (PMID 37089166)
- NFE2L2 protein affects the reaction [[the compound co-treated with cinnamaldehyde] results in increased expression of IL23A mRNA] (PMID 37089166)
- NFE2L2 protein affects the reaction [the compound results in increased expression of IL23A mRNA] (PMID 37089166)
- cinnamaldehyde affects the reaction [the compound results in increased expression of IL24 mRNA] (PMID 37089166)
- NFE2L2 protein affects the reaction [[the compound co-treated with cinnamaldehyde] results in increased expression of IL24 mRNA] (PMID 37089166)
- NFE2L2 protein affects the reaction [the compound results in increased expression of IL24 mRNA] (PMID 37089166)
- cinnamaldehyde affects the reaction [the compound results in increased expression of IL6 mRNA] (PMID 37089166)
- [the compound co-treated with cinnamaldehyde] results in increased expression of IL6 mRNA (PMID 37089166)
- NFE2L2 protein affects the reaction [[the compound co-treated with cinnamaldehyde] results in increased expression of IL6 mRNA] (PMID 37089166)
- NFE2L2 protein affects the reaction [the compound results in increased expression of IL6 mRNA] (PMID 37089166)
- [the compound co-treated with cinnamaldehyde] results in increased expression of NFE2L2 protein (PMID 37089166)
- [the compound co-treated with cinnamaldehyde] results in increased expression of NQO1 mRNA (PMID 37089166)

Compound: ethylhexadecyldimethylammonium (MeSH C522448)
